Dihydroergotamine
Homo sapiens, Comparative Toxicogenomics Database, MeSH D004087

Dihydroergotamine results in decreased activity of protein:
- CYP2C9, CYP2D6, CYP3A4 (PMID 18420780)
- ABCB11, ABCB4 (PMID 28437613)
- CYP1A1 (PMID 33814510)

Dihydroergotamine results in increased activity of protein:
- CYP1A1 (PMID 18493746)
- NR1I2 (PMID 25455453)

Dihydroergotamine results in increased expression of mRNA:
- IL24 (PMID 32816093)

Interactions in context:
- Dihydroergotamine inhibits the reaction [Tetrachlorodibenzodioxin results in increased activity of CYP1A1 protein] (PMID 18493746)

Effects on cell and tissue processes:
- Dihydroergotamine affects regulation of blood pressure, in Cardiovascular System (PMID 8330851)
